EC 3.4.17.23: angiotensin-converting enzyme 2 (BRENDA) (part 1 of 10)
Reaction: angiotensin II + H2O = angiotensin-(1-7) + L-phenylalanine
Class: Hydrolases > Acting on peptide bonds (peptidases) > Metallocarboxypeptidases
Synonyms: ACE, ACE 2, ACE-2, ACE-related carboxypeptidase, ACE2, ACE2 homologue, ACEH, Ang converting enzyme 2, angiotensin converting enzyme 2, angiotensin converting enzyme II, angiotensin converting enzyme-2, angiotensin II converting enzyme 2, angiotensin-converting enzyme, angiotensin-converting enzyme 2, angiotensin-converting enzyme homolog, angiotensin-converting enzyme homologue, angiotensin-converting enzyme type 2, angiotensin-converting enzyme-2, angiotensin-converting enzyme-like protein, angiotensin-converting enzyme-related carboxypeptidase, angiotensinase, hACE2, sACE2, soluble angiotensin converting enzyme 2

Protein:
- Rattus norvegicus, Homo sapiens, Chlorocebus aethiops, Mus musculus, Oryctolagus cuniculus, Sus scrofa, Cricetulus griseus, Canis lupus familiaris, Callorhinchus milii, Protobothrops mucrosquamatus, Xenopus laevis, Bos taurus, Bubalus bubalis, Manis javanica, Ovis aries, Panthera tigris [Tikellis 2003, Li 2005a, Warner 2004, Danilczyk 2004, Kuhn 2004, Kuba 2006, Douglas 2004, Katovich 2005, Guy 2005, Riviere 2005, Elased 2006, Ferrario 2006, Rice 2006, Lew 2006, Warner 2005, Campbell 2004, To 2004, Kuba 2005, Imai 2005, Valdes 2006, Huentelman 2004, Trask 2007, Li 2008, Joyner 2007, Ho 2007]
- further papers [Lambert 2008a, Keidar 2007, Imai 2007, Koitka 2008, Imai 2008, Zulli 2008, Guy 2008, Garabelli 2008, Elased 2008, Lew 2008, Lambert 2008b, Yamazato 2007, Der Sarkissian 2008, Ye 2006, Rella 2006, Herath 2007, Zulli 2006, Fukushi 2007, Luhtala 2009, Clayton 2009, Iwata 2009, Takahashi 2010, Xia 2009, Masson 2009, Stewart 2009]
- further papers [Yoshikawa 2009, Feng 2010, Cohen-Segev 2014, Lu 2014, Liu 2014, Zou 2014, Feng 2012, Xiao 2014, Yang 2014, Li 2015, Grobe 2013, Fan 2015, Chen 2020, Pandey 2015, Clayton 2015, Sharma 2015, Qiu 2020, Ramchand 2018, Low-Gan 2021, Piplani 2021, Chen 2022]
- C57BL/6 wild-type mice; Mus musculus [Kassiri 2009]
- Sprague-Dawley; Rattus norvegicus, Rattus norvegicus Sprague-Dawley [Gallagher 2006]
- Sprague-Dawley rats; Rattus norvegicus [Tikellis 2004]
- adult male Wistar rats; Rattus norvegicus [Coelho 2010]
- male Lewis rats; Rattus norvegicus [Ferrario 2005]
- male Wistar rats; Rattus norvegicus [Huang 2010]
- male Wistar-Kyoto rats; Rattus norvegicus [Zhao 2010]
- male sprague-dawley rats; Rattus norvegicus [Han 2010]
- nude mice; Mus musculus [Fraga-Silva 2010]
- recombinant; Homo sapiens [Rice 2004, Elased 2006]
- spontaneously hypertensive rat; Rattus norvegicus [Dantas 2005]
- spontaneously hypertensive rats and Wistar Kyoto rats; Rattus norvegicus [Fraga-Silva 2010]
- wild-type Ren-2 and transgenic hypertensive (mRen2)27 rats; Rattus norvegicus [Trask 2010]
- A0A091UR55; Nipponia nippon [Chen 2020]
- A0A2I0MLI2; Columba livia [Qiu 2020]
- A0A2K5X283; Macaca fascicularis [Piplani 2021]
- Ace2 (A0A1U7QTA1); Mesocricetus auratus [Piplani 2021]
- ACE2 (E2DHI7); Rhinolophus sinicus [Chen 2020]
- ACE2 (F6V9L3); Equus caballus [Piplani 2021]
- ACE2 (K7GLM4); Sus scrofa [Qiu 2020]
- ACE2 (Q2HJI5) (angiotensin-converting enzyme 2 precursor); Bos taurus [Piplani 2021]
- ACE2 (Q2WG88); Mustela putorius, Mustela putorius furo [Low-Gan 2021, Piplani 2021]
- ACE2 (Q56H28); Felis catus [Qiu 2020, Low-Gan 2021, Piplani 2021]
- ACE2 (Q56H28) (precursor; Felis silvestris catus, domestic cat); Felis silvestris [Guo 2008]
- ACE2 (Q56NL1); Paguma larvata [Chen 2020, Qiu 2020, Piplani 2021, Chen 2022]
- Ace2 (Q5EGZ1); Rattus norvegicus [Herath. C.B.; Lubel 2009, Levy 2008, Hernandez Prada 2008, Huang 2009, Xia 2008, Bindom 2009, Meng 2015, Li 2016]
- Ace2 (Q5EGZ1) (precursor); Rattus norvegicus [Guo 2008]
- Ace2 (Q8R0I0); Mus musculus [Feng 2008, Xia 2008, Wang 2015, Cao 2019, Tian 2020, Wang 2016, Xiao 2017, Sriramula 2017, Qiu 2020, Cao 2016, Piplani 2021, Chen 2022, de Bruin 2022]
- Ace2 (Q8R0I0) (precursor); Mus musculus [Wiener 2007, Guo 2008]
- ACE2 (Q9BYF1); Homo sapiens [Yan 2003, Guy 2003, Donoghue 2000, Zisman 2003, Dales 2002, Tipnis 2000, Vickers 2002, Huang 2003, Benson 2004, Deaton 2008, Zhong 2008, Mores 2008, Lai 2009, Rushworth 2008, Towler 2004, Ferreira. A.J.; Raizada 2008, Xia 2008, Sluimer 2008, Bindom 2009, Oudit 2009, Vaz-Silva 2009, Zhou 2009, Jia 2009, Lin 2010, Lambert 2014]

References:
[Yan 2003] Yan, Z.H.; Ren, K.J.; Wang, Y.; Chen, S.; Brock, T.A.; Rege, A.A. Development of intramolecularly quenched fluorescent peptides as substrates of angiotensin-converting enzyme 2 (2003), Anal. Biochem., 312, 141-147.
[Guy 2003] Guy, J.L.; Jackson, R.M.; Acharya, K.R.; Sturrock, E.D.; Hooper, N.M.; Turner, A.J. Angiotensin-converting enzyme-2 (ACE2): comparative modeling of the active site, specificity requirements, and chloride dependence (2003), Biochemistry, 42, 13185-13192.
[Donoghue 2000] Donoghue, M.; Hsieh, F.; Baronas, E.; Godbout, K.; Gosselin, M.; Stagliano, N.; Donovan, M.; Woolf, B.; Robison, K.; Jeyaseelan, R.; Breitbart, R.E.; Acton, S. A novel angiotensin-converting enzyme-related carboxypeptidase (ACE2) converts angiotensin I to angiotensin 1-9 (2000), Circ. Res., 87, E1-9.
[Zisman 2003] Zisman, L.S.; Keller, R.S.; Weaver, B.; Lin, Q.; Speth, R.; Bristow, M.R.; Canver, C.C. Increased angiotensin-(1-7)-forming activity in failing human heart ventricles: evidence for upregulation of the angiotensin-converting enzyme homologue ACE2 (2003), Circulation, 108, 1707-1712.
[Tikellis 2003] Tikellis, C.; Johnston, C.I.; Forbes, J.M.; Burns, W.C.; Burrell, L.M.; Risvanis, J.; Cooper, M.E. Characterization of renal angiotensin-converting enzyme 2 in diabetic nephropathy (2003), Hypertension, 41, 392-397.
[Dales 2002] Dales, N.A.; Gould, A.E.; Brown, J.A.; Calderwood, E.F.; Guan, B.; Minor, C.A.; Gavin, J.M.; Hales, P.; Kaushik, V.K.; Stewart, M.; Tummino, P.J.; Vickers, C.S.; Ocain, T.D.; Patane, M.A. Substrate-based design of the first class of angiotensin-converting enzyme-related carboxypeptidase (ACE2) inhibitors (2002), J. Am. Chem. Soc., 124, 11852-11853.
[Tipnis 2000] Tipnis, S.R.; Hooper, N.M.; Hyde, R.J.; Christie, G.; Karran, E.; Turner, A.J. A humen homolog of angiotensin converting enzyme - cloning and functional expression as a captopril-insensitive carboxypeptidase (2000), J. Biol. Chem., 275, 33238-33243.
[Vickers 2002] Vickers, C.; Hales, P.; Kaushik, V.; Dick, L.; Gavin, J.; Tang, J.; Godbout, K.; Parsons, T.; Baronas, E.; Hsieh, F.; Acton, S.; Patane, M.; Nichols, A.; Tummino, P. Hydrolysis of biological peptides by human angiotensin-converting enzyme-related carboxypeptidase (2002), J. Biol. Chem., 277, 14838-14843.
[Huang 2003] Huang, L.; Sexton, D.J.; Skogerson, K.; Devlin, M.; Smith, R.; Sanyal, I.; Parry, T.; Kent, R.; Enright, J.; Wu, Q.L.; Conley, G.; DeOliveira, D.; Morganelli, L.; Ducar, M.; Wescott, C.R.; Ladner, R.C. Novel peptide inhibitors of angiotensin-converting enzyme 2 (2003), J. Biol. Chem., 278, 15532-15540.
[Benson 2004] Benson, D.A.; Karsch-Mizrachi, I.; Lipman, D.J.; Ostell, J.; Wheeler, D.L. GenBank: update (2004), Nucleic Acids Res., 32, D23-D26.
[Dantas 2005] Dantas, A.P.; Sandberg, K. Regulation of ACE2 and ANG-(1-7) in the aorta: New insights into the renin-angiotensin system in the control of vascular function (2005), Am. J. Physiol., 289, H980-H981.
[Gallagher 2006] Gallagher, P.E.; Chappell, M.C.; Ferrario, C.M.; Tallant, E.A. Distinct roles for ANG II and ANG-(1-7) in the regulation of angiotensin-converting enzyme 2 in rat astrocytes (2006), Am. J. Physiol., 290, C420-C426.
[Li 2005a] Li, N.; Zimpelmann, J.; Cheng, K.; Wilkins, J.A.; Burns, K.D. The role of angiotensin converting enzyme 2 in the generation of angiotensin 1-7 by rat proximal tubules (2005), Am. J. Physiol. Renal Physiol., 288, F353-F362.
[Rice 2004] Rice, G.I.; Thomas, D.A.; Grant, P.J.; Turner, A.J.; Hooper, N.M. Evaluation of angiotensin-converting enzyme (ACE), its homologue ACE2 and neprilysin in angiotensin peptide metabolism (2004), Biochem. J., 383, 45-51.
[Warner 2004] Warner, F.J.; Smith, A.I.; Hooper, N.M.; Turner, A.J. Angiotensin-converting enzyme-2: a molecular and cellular perspective (2004), Cell. Mol. Life Sci., 61, 2704-2713.
[Danilczyk 2004] Danilczyk, U.; Eriksson, U.; Oudit, G.Y.; Penninger, J.M. Physiological roles of angiotensin-converting enzyme 2 (2004), Cell. Mol. Life Sci., 61, 2714-2719.
[Kuhn 2004] Kuhn, J.H.; Li, W.; Choe, H.; Farzan, M. Angiotensin-converting enzyme 2: a functional receptor for SARS coronavirus (2004), Cell. Mol. Life Sci., 61, 2738-2743.
[Ferrario 2005] Ferrario, C.M.; Jessup, J.; Chappell, M.C.; Averill, D.B.; Brosnihan, K.B.; Tallant, E.A.; Diz, D.I.; Gallagher, P.E. Effect of angiotensin-converting enzyme inhibition and angiotensin II receptor blockers on cardiac angiotensin-converting enzyme 2 (2005), Circulation, 111, 2605-2610.
[Tikellis 2004] Tikellis, C.; Johnston, C.I.; Forbes, J.M.; Burns, W.C.; Thomas, M.C.; Lew, R.A.; Yarski, M.; Smith, A.I.; Cooper, M.E. Identification of angiotensin converting enzyme 2 in the rodent retina (2004), Curr. Eye Res., 29, 419-427.
[Kuba 2006] Kuba, K.; Imai, Y.; Penninger, J.M. Angiotensin-converting enzyme 2 in lung diseases (2006), Curr. Opin. Pharmacol., 6, 271-276.
[Douglas 2004] Douglas, G.C.; OBryan, M.K.; Hedger, M.P.; Lee, D.K.; Yarski, M.A.; Smith, A.I.; Lew, R.A. The novel angiotensin-converting enzyme (ACE) homolog, ACE2, is selectively expressed by adult Leydig cells of the testis (2004), Endocrinology, 145, 4703-4711.
[Katovich 2005] Katovich, M.J.; Grobe, J.L.; Huentelman, M.; Raizada, M.K. Angiotensin-converting enzyme 2 as a novel target for gene therapy for hypertension (2005), Exp. Physiol., 90, 299-305.
[Guy 2005] Guy, J.L.; Jackson, R.M.; Jensen, H.A.; Hooper, N.M.; Turner, A.J. Identification of critical active-site residues in angiotensin-converting enzyme-2 (ACE2) by site-directed mutagenesis (2005), FEBS J., 272, 3512-3520.
[Riviere 2005] Riviere, G.; Michaud, A.; Breton, C.; VanCamp, G.; Laborie, C.; Enache, M.; Lesage, J.; Deloof, S.; Corvol, P.; Vieau, D. Angiotensin-converting enzyme 2 (ACE2) and ACE activities display tissue-specific sensitivity to undernutrition-programmed hypertension in the adult rat (2005), Hypertension, 46, 1169-1174.
[Elased 2006] Elased, K.M.; Cunha, T.S.; Gurley, S.B.; Coffman, T.M.; Morris, M. New mass spectrometric assay for angiotensin-converting enzyme 2 activity (2006), Hypertension, 47, 1010-1017.
[Ferrario 2006] Ferrario, C.M. Angiotensin-converting enzyme 2 and angiotensin-(1-7): an evolving story in cardiovascular regulation (2006), Hypertension, 47, 515-521.
[Rice 2006] Rice, G.I.; Jones, A.L.; Grant, P.J.; Carter, A.M.; Turner, A.J.; Hooper, N.M. Circulating activities of angiotensin-converting enzyme, its homolog, angiotensin-converting enzyme 2, and neprilysin in a family study (2006), Hypertension, 48, 914-920.
[Lew 2006] Lew, R.A.; Warner, F.J.; Hanchapola, I.; Smith, A.I. Characterization of angiotensin converting enzyme-2 (ACE2) in human urine (2006), Int. J. Pept. Res. Ther., 12, 283-289.
[Warner 2005] Warner, F.J.; Lew, R.A.; Smith, A.I.; Lambert, D.W.; Hooper, N.M.; Turner, A.J. Angiotensin-converting enzyme 2 (ACE2), but not ACE, is preferentially localized to the apical surface of polarized kidney cells (2005), J. Biol. Chem., 280, 39353-39362.
[Campbell 2004] Campbell, D.J.; Zeitz, C.J.; Esler, M.D.; Horowitz, J.D. Evidence against a major role for angiotensin converting enzyme-related carboxypeptidase (ACE2) in angiotensin peptide metabolism in the human coronary circulation (2004), J. Hypertens., 22, 1971-1976.
[To 2004] To, K.F.; Lo, A.W. Exploring the pathogenesis of severe acute respiratory syndrome (SARS): the tissue distribution of the coronavirus (SARS-CoV) and its putative receptor, angiotensin-converting enzyme 2 (ACE2) (2004), J. Pathol., 203, 740-743.
[Kuba 2005] Kuba, K.; Imai, Y.; Rao, S.; Gao, H.; Guo, F.; Guan, B.; Huan, Y.; Yang, P.; Zhang, Y.; Deng, W.; Bao, L.; Zhang, B.; Liu, G.; Wang, Z.; Chappell, M.; Liu, Y.; Zheng, D.; Leibbrandt, A.; Wada, T.; Slutsky, A.S.; Liu, D.; Qin, C.; Jiang, C.; Penninger, J.M. A crucial role of angiotensin converting enzyme 2 (ACE2) in SARS coronavirus-induced lung injury (2005), Nat. Med., 11, 875-879.
[Imai 2005] Imai, Y.; Kuba, K.; Rao, S.; Huan, Y.; Guo, F.; Guan, B.; Yang, P.; Sarao, R.; Wada, T.; Leong-Poi, H.; Crackower, M.A.; Fukamizu, A.; Hui, C.C.; Hein, L.; Uhlig, S.; Slutsky, A.S.; Jiang, C.; Penninger, J.M. Angiotensin-converting enzyme 2 protects from severe acute lung failure (2005), Nature, 436, 112-116.
[Valdes 2006] Valdes, G.; Neves, L.A.; Anton, L.; Corthorn, J.; Chacon, C.; Germain, A.M.; Merrill, D.C.; Ferrario, C.M.; Sarao, R.; Penninger, J.; Brosnihan, K.B. Distribution of angiotensin-(1-7) and ACE2 in human placentas of normal and pathological pregnancies (2006), Placenta, 27, 200-207.
[Huentelman 2004] Huentelman, M.J.; Zubcevic, J.; Katovich, M.J.; Raizada, M.K. Cloning and characterization of a secreted form of angiotensin-converting enzyme 2 (2004), Regul. Pept., 122, 61-67.
[Trask 2007] Trask, A.J.; Averill, D.B.; Ganten, D.; Chappell, M.C.; Ferrario, C.M. Primary role of angiotensin-converting enzyme-2 in cardiac production of angiotensin-(1-7) in transgenic Ren-2 hypertensive rats (2007), Am. J. Physiol. Heart Circ. Physiol., 292, H3019-H3024.
[Li 2008] Li, X.; Molina-Molina, M.; Abdul-Hafez, A.; Uhal, V.; Xaubet, A.; Uhal, B.D. Angiotensin converting enzyme-2 is protective but downregulated in human and experimental lung fibrosis (2008), Am. J. Physiol. Lung Cell Mol. Physiol., 295, L178-185.
[Joyner 2007] Joyner, J.; Neves, L.A.; Granger, J.P.; Alexander, B.T.; Merrill, D.C.; Chappell, M.C.; Ferrario, C.M.; Davis, W.P.; Brosnihan, K.B. Temporal-spatial expression of ANG-(1-7) and angiotensin-converting enzyme 2 in the kidney of normal and hypertensive pregnant rats (2007), Am. J. Physiol. Regul. Integr. Comp. Physiol., 293, R169-R177.
[Ho 2007] Ho, T.Y.; Wu, S.L.; Chen, J.C.; Li, C.C.; Hsiang, C.Y. Emodin blocks the SARS coronavirus spike protein and angiotensin-converting enzyme 2 interaction (2007), Antiviral Res., 74, 92-101.
[Lambert 2008a] Lambert, D.W.; Hooper, N.M.; Turner, A.J. Angiotensin-converting enzyme 2 and new insights into the renin-angiotensin system (2008), Biochem. Pharmacol., 75, 781-786.
[Deaton 2008] Deaton, D.N.; Gao, E.N.; Graham, K.P.; Gross, J.W.; Miller, A.B.; Strelow, J.M. Thiol-based angiotensin-converting enzyme 2 inhibitors: P1 modifications for the exploration of the S1 subsite (2008), Bioorg. Med. Chem. Lett., 18, 732-737.
[Zhong 2008] Zhong, J.C.; Yu, X.Y.; Lin, Q.X.; Li, X.H.; Huang, X.Z.; Xiao, D.Z.; Lin, S.G. Enhanced angiotensin converting enzyme 2 regulates the insulin/Akt signalling pathway by blockade of macrophage migration inhibitory factor expression (2008), Br. J. Pharmacol., 153, 66-74.
[Keidar 2007] Keidar, S.; Kaplan, M.; Gamliel-Lazarovich, A. ACE2 of the heart: From angiotensin I to angiotensin (1-7) (2007), Cardiovasc. Res., 73, 463-469.
[Imai 2007] Imai, Y.; Kuba, K.; Penninger, J.M. Angiotensin-converting enzyme 2 in acute respiratory distress syndrome (2007), Cell. Mol. Life Sci., 64, 2006-2012.
[Koitka 2008] Koitka, A.; Cooper, M.E.; Thomas, M.C.; Tikellis, C. Angiotensin converting enzyme 2 in the kidney (2008), Clin. Exp. Pharmacol. Physiol., 35, 420-425.
[Imai 2008] Imai, Y.; Kuba, K.; Penninger, J.M. The discovery of angiotensin-converting enzyme 2 and its role in acute lung injury in mice (2008), Exp. Physiol., 93, 543-548.
[Zulli 2008] Zulli, A.; Rai, S.; Buxton, B.F.; Burrell, L.M.; Hare, D.L. Co-localization of angiotensin-converting enzyme 2-, octomer-4- and CD34-positive cells in rabbit atherosclerotic plaques (2008), Exp. Physiol., 93, 564-569.
[Guy 2008] Guy, J.L.; Lambert, D.W.; Turner, A.J.; Porter, K.E. Functional angiotensin-converting enzyme 2 is expressed in human cardiac myofibroblasts (2008), Exp. Physiol., 93, 579-588.
[Garabelli 2008] Garabelli, P.J.; Modrall, J.G.; Penninger, J.M.; Ferrario, C.M.; Chappell, M.C. Distinct roles for angiotensin-converting enzyme 2 and carboxypeptidase A in the processing of angiotensins within the murine heart (2008), Exp. Physiol., 93, 613-621.
[Elased 2008] Elased, K.M.; Cunha, T.S.; Marcondes, F.K.; Morris, M. Brain angiotensin-converting enzymes: role of angiotensin-converting enzyme 2 in processing angiotensin II in mice (2008), Exp. Physiol., 93, 665-675.
[Lew 2008] Lew, R.A.; Warner, F.J.; Hanchapola, I.; Yarski, M.A.; Manohar, J.; Burrell, L.M.; Smith, A.I. Angiotensin-converting enzyme 2 catalytic activity in human plasma is masked by an endogenous inhibitor (2008), Exp. Physiol., 93, 685-693.
[Lambert 2008b] Lambert, D.W.; Clarke, N.E.; Hooper, N.M.; Turner, A.J. Calmodulin interacts with angiotensin-converting enzyme-2 (ACE2) and inhibits shedding of its ectodomain (2008), FEBS Lett., 582, 385-390.
[Yamazato 2007] Yamazato, M.; Yamazato, Y.; Sun, C.; Diez-Freire, C.; Raizada, M.K. Overexpression of angiotensin-converting enzyme 2 in the rostral ventrolateral medulla causes long-term decrease in blood pressure in the spontaneously hypertensive rats (2007), Hypertension, 49, 926-931.
[Der Sarkissian 2008] Der Sarkissian, S.; Grobe, J.L.; Yuan, L.; Narielwala, D.R.; Walter, G.A.; Katovich, M.J.; Raizada, M.K. Cardiac overexpression of angiotensin converting enzyme 2 protects the heart from ischemia-induced pathophysiology (2008), Hypertension, 51, 712-718.
[Ye 2006] Ye, M.; Wysocki, J.; William, J.; Soler, M.J.; Cokic, I.; Batlle, D. Glomerular localization and expression of angiotensin-converting enzyme 2 and angiotensin-converting enzyme: implications for albuminuria in diabetes (2006), J. Am. Soc. Nephrol., 17, 3067-3075.
[Wiener 2007] Wiener, R.S.; Cao, Y.X.; Hinds, A.; Ramirez, M.I.; Williams, M.C. Angiotensin converting enzyme 2 is primarily epithelial and is developmentally regulated in the mouse lung (2007), J. Cell. Biochem., 101, 1278-1291.
[Rella 2006] Rella, M.; Rushworth, C.A.; Guy, J.L.; Turner, A.J.; Langer, T.; Jackson, R.M. Structure-based pharmacophore design and virtual screening for novel angiotensin converting enzyme 2 inhibitors (2006), J. Chem. Inf. Model., 46, 708-716.
[Herath 2007] Herath, C.B.; Warner, F.J.; Lubel, J.S.; Dean, R.G.; Jia, Z.; Lew, R.A.; Smith, A.I.; Burrell, L.M.; Angus, P.W. Upregulation of hepatic angiotensin-converting enzyme 2 (ACE2) and angiotensin-(1-7) levels in experimental biliary fibrosis (2007), J. Hepatol., 47, 387-395.
[Zulli 2006] Zulli, A.; Burrell, L.M.; Widdop, R.E.; Black, M.J.; Buxton, B.F.; Hare, D.L. Immunolocalization of ACE2 and AT2 receptors in rabbit atherosclerotic plaques (2006), J. Histochem. Cytochem., 54, 147-150.
[Mores 2008] Mores, A.; Matziari, M.; Beau, F.; Cuniasse, P.; Yiotakis, A.; Dive, V. Development of potent and selective phosphinic peptide inhibitors of angiotensin-converting enzyme 2 (2008), J. Med. Chem., 51, 2216-2226.
[Fukushi 2007] Fukushi, S.; Mizutani, T.; Sakai, K.; Saijo, M.; Taguchi, F.; Yokoyama, M.; Kurane, I.; Morikawa, S. Amino acid substitutions in the s2 region enhance severe acute respiratory syndrome coronavirus infectivity in rat angiotensin-converting enzyme 2-expressing cells (2007), J. Virol., 81, 10831-10834.
[Guo 2008] Guo, H.; Guo, A.; Wang, C.; Yan, B.; Lu, H.; Chen, H. Expression of feline angiotensin converting enzyme 2 and its interaction with SARS-CoV S1 protein (2008), Res. Vet. Sci., 84, 494-496.
[Herath. C.B.; Lubel 2009] Herath. C.B.; Lubel, J.S.; Jia, Z.; Velkoska, E.; Casley, D.; Brown, L.; Tikellis, C.; Burrell, L.M.; Angus, P.W. Portal pressure responses and angiotensin peptide production in rat liver are determined by relative activity of angiotensin converting enzyme (ACE) and ACE2 (2009), Am. J. Physiol. Gastrointest. Liver Physiol., 297, G98-G106.
[Levy 2008] Levy, A.; Yagil, Y.; Bursztyn, M.; Barkalifa, R.; Scharf, S.; Yagil, C. ACE2 expression and activity are enhanced during pregnancy (2008), Am. J. Physiol. Regul. Integr. Comp. Physiol., 295, R1953-R1961.
[Feng 2008] Feng, Y.; Yue, X.; Xia, H.; Bindom, S.M.; Hickman, P.J.; Filipeanu, C.M.; Wu, G.; Lazartigues, E. Angiotensin-converting enzyme 2 overexpression in the subfornical organ prevents the angiotensin II-mediated pressor and drinking responses and is associated with angiotensin II type 1 receptor downregulation (2008), Circ. Res., 102, 729-736.
[Lai 2009] Lai, Z.W.; Lew, R.A.; Yarski, M.A.; Mu, F.T.; Andrews, R.K.; Smith, A.I. The identification of a calmodulin-binding domain within the cytoplasmic tail of angiotensin-converting enzyme-2 (2009), Endocrinology, 150, 2376-2381.
[Rushworth 2008] Rushworth, C.A.; Guy, J.L.; Turner, A.J. Residues affecting the chloride regulation and substrate selectivity of the angiotensin-converting enzymes (ACE and ACE2) identified by site-directed mutagenesis (2008), FEBS J., 275, 6033-6042.
[Hernandez Prada 2008] Hernandez Prada, J.A.; Ferreira, A.J.; Katovich, M.J.; Shenoy, V.; Qi, Y.; Santos, R.A.; Castellano, R.K.; Lampkins, A.J.; Gubala, V.; Ostrov, D.A.; Raizada, M.K. Structure-based identification of small-molecule angiotensin-converting enzyme 2 activators as novel antihypertensive agents (2008), Hypertension, 51, 1312-1317.
[Huang 2009] Huang, Q.; Xie, Q.; Shi, C.C.; Xiang, X.G.; Lin, L.Y.; Gong, B.D.; Zhao, G.D.; Wang, H.; Jia, NN. Expression of angiotensin-converting enzyme 2 in CCL4-induced rat liver fibrosis (2009), Int. J. Mol. Med., 23, 717-723.
[Towler 2004] Towler, P.; Staker, B.; Prasad, S.G.; Menon, S.; Tang, J.; Parsons,T.; Ryan, D.; Fisher, M.; Williams, D.; Dales, N.A.; Patane, M.A.; Pantoliano, M.W. ACE2 X-ray structures reveal a large hinge-bending motion important for inhibitor binding and catalysis (2004), J. Biol. Chem., 279, 17996-18007.
[Ferreira. A.J.; Raizada 2008] Ferreira. A.J.; Raizada, M.K. Are we poised to target ACE2 for the next generation of antihypertensives? (2008), J. Mol. Med., 86, 685-690.
[Xia 2008] Xia, H.; Lazartigues, E. Angiotensin-converting enzyme 2 in the brain: properties and future directions (2008), J. Neurochem., 107, 1482-1494.
[Luhtala 2009] Luhtala, S.; Vaajanen, A.; Oksala, O.; Valjakka, J.; Vapaatalo, H. Activities of angiotensin-converting enzymes ACE1 and ACE2 and inhibition by bioactive peptides in porcine ocular tissues (2009), J. Ocul. Pharmacol. Ther., 25, 23-28.
[Sluimer 2008] Sluimer, J.C.; Gasc, J.M.; Hamming, I.; van Goor, H.; Michaud, A.; van den Akker, L.H.; Juetten, B.; Cleutjens, J.; Bijnens, A.P.; Corvol, P.; Daemen, M.J.; Heeneman, S. Angiotensin-converting enzyme 2 (ACE2) expression and activity in human carotid atherosclerotic lesions (2008), J. Pathol., 215, 273-279.
[Bindom 2009] Bindom, S.M.; Lazartigues, E. The sweeter side of ACE2: physiological evidence for a role in diabetes (2009), Mol. Cell. Endocrinol., 302, 193-202.
[Oudit 2009] Oudit, G.Y.; Imai, Y.; Kuba, K.; Scholey, J.W.; Penninger, J.M. The role of ACE2 in pulmonary diseases - relevance for the nephrologist. (2009), Nephrol. Dial. Transplant., 24, 1362-1365.
[Vaz-Silva 2009] Vaz-Silva, J.; Carneiro, M.M.; Ferreira, M.C.; Pinheiro, S.V.; Silva, D.A.; Silva-Filho, A.L.; Witz, C.A.; Reis, A.M.; Santos, R.A.; Reis, F.M. The vasoactive peptide angiotensin-(1-7), its receptor Mas and the angiotensin-converting enzyme type 2 are expressed in the human endometrium (2009), Reprod. Sci., 16, 247-256.
[Zhou 2009] Zhou, L.; Zhang, R.; Yao, W.; Wang, J.; Qian, A.; Qiao, M.; Zhang, Y.; Yuan, Y. Decreased expression of Angiotensin-converting enzyme 2 in pancreatic ductal adenocarcinoma is associated with tumor progression (2009), Tohoku J. Exp. Med., 217, 123-131.
[Clayton 2009] Clayton, D.; Hanchapola, I.; Perlmutter, P.; Smith, A.I.; Aguilar, M.I. The active site specificity of angiotensin II converting enzyme 2 investigated through single and multiple residue changes and beta-amino acid substrate analogs (2009), Adv. Exp. Med. Biol., 611, 559-560.
[Trask 2010] Trask, A.J.; Groban, L.; Westwood, B.M.; Varagic, J.; Ganten, D.; Gallagher, P.E.; Chappell, M.C.; Ferrario, C.M. Inhibition of angiotensin-converting enzyme 2 exacerbates cardiac hypertrophy and fibrosis in Ren-2 hypertensive rats (2010), Am. J. Hypertens., 23, 687-693.
[Iwata 2009] Iwata, M.; Silva Enciso, J.E.; Greenberg, B.H. Selective and specific regulation of ectodomain shedding of angiotensin-converting enzyme 2 by tumor necrosis factor alpha-converting enzyme (2009), Am. J. Physiol. Cell Physiol., 297, C1318-C1329.
[Jia 2009] Jia, H.P.; Look, D.C.; Tan, P.; Shi, L.; Hickey, M.; Gakhar, L.; Chappell, M.C.; Wohlford-Lenane, C.; McCray, P.B. Ectodomain shedding of angiotensin converting enzyme 2 in human airway epithelia (2009), Am. J. Physiol. Lung Cell Mol. Physiol., 297, L84-L96.
[Takahashi 2010] Takahashi, Y.; Haga, S.; Ishizaka, Y.; Mimori, A. Autoantibodies to angiotensin-converting enzyme 2 in patients with connective tissue diseases (2010), Arthritis Res. Ther., 12, R85.
[Kassiri 2009] Kassiri, Z.; Zhong, J.; Guo, D.; Basu, R.; Wang, X.; Liu, P.P.; Scholey, J.W.; Penninger, J.M.; Oudit, G.Y. Loss of angiotensin-converting enzyme 2 accelerates maladaptive left ventricular remodeling in response to myocardial infarction (2009), Circ. Heart Fail., 2, 446-455.
[Huang 2010] Huang, M.L.; Li, X.; Meng, Y.; Xiao, B.; Ma, Q.; Ying, S.S.; Wu, P.S.; Zhang, Z.S. Upregulation of angiotensin-converting enzyme (ACE) 2 in hepatic fibrosis by ACE inhibitors (2010), Clin. Exp. Pharmacol. Physiol., 37, e1-e6.
[Zhao 2010] Zhao, Y.; Yin, H.Q.; Yu, Q.T.; Qiao, Y.; Dai, H.Y.; Zhang, M.X.; Zhang, L.; Liu, Y.F.; Wang, L.C.; Liu, D.S.; Deng, B.P.; Zhang, Y.H.; Pang, C.M.; Song, H.D.; Qu, X.; Jiang, H.; Liu, C.X.; Lu, X.T.; Liu, B.; Gao, F.; Dong, B. ACE2 overexpression improves left ventricular remodeling and function in rats with myocardial infarction (2010), Hum. Gene Ther., 21, 1545-1554.
[Xia 2009] Xia, H.; Feng, Y.; Obr, T.D.; Hickman, P.J.; Lazartigues, E. Angiotensin II type 1 receptor-mediated reduction of angiotensin-converting enzyme 2 activity in the brain impairs baroreflex function in hypertensive mice (2009), Hypertension, 53, 210-216.
[Masson 2009] Masson, R.; Nicklin, S.A.; Craig, M.A.; McBride, M.; Gilday, K.; Gregorevic, P.; Allen, J.M.; Chamberlain, J.S.; Smith, G.; Graham, D.; Dominiczak, A.F.; Napoli, C.; Baker, A.H. Onset of experimental severe cardiac fibrosis is mediated by overexpression of angiotensin-converting enzyme 2 (2009), Hypertension, 53, 694-700.
[Stewart 2009] Stewart, J.M.; Ocon, A.J.; Clarke, D.; Taneja, I.; Medow, M.S. Defects in cutaneous angiotensin-converting enzyme 2 and angiotensin-(1-7) production in postural tachycardia syndrome (2009), Hypertension, 53, 767-774.
[Yoshikawa 2009] Yoshikawa, N.; Yoshikawa, T.; Hill, T.; Huang, C.; Watts, D.M.; Makino, S.; Milligan, G.; Chan, T.; Peters, C.J.; Tseng, C.T. Differential virological and immunological outcome of severe acute respiratory syndrome coronavirus infection in susceptible and resistant transgenic mice expressing human angiotensin-converting enzyme 2 (2009), J. Virol., 83, 5451-5465.
[Fraga-Silva 2010] Fraga-Silva, R.A.; Sorg, B.S.; Wankhede, M.; Dedeugd, C.; Jun, J.Y.; Baker, M.B.; Li, Y.; Castellano, R.K.; Katovich, M.J.; Raizada, M.K.; Ferreira, A.J. ACE2 activation promotes antithrombotic activity (2010), Mol. Med., 16, 210-215.
[Feng 2010] Feng, Y.; Wan, H.; Liu, J.; Zhang, R.; Ma, Q.; Han, B.; Xiang, Y.; Che, J.; Cao, H.; Fei, X.; Qiu, W. The angiotensin-converting enzyme 2 in tumor growth and tumor-associated angiogenesis in non-small cell lung cancer (2010), Oncol. Rep., 23, 941-948.
[Lin 2010] Lin, C.S.; Pan, C.H.; Wen, C.H.; Yang, T.H.; Kuan, T.C. Regulation of angiotensin converting enzyme II by angiotensin peptides in human cardiofibroblasts (2010), Peptides, 31, 1334-1340.
[Coelho 2010] Coelho, M.S.; Lopes, K.L.; Freitas, R.d.e.A.; de Oliveira-Sales, E.B.; Bergasmaschi, C.T.; Campos, R.R.; Casarini, D.E.; Carmona, A.K.; Araujo, M.d.a..S.; Heimann, J.C.; Dolnikoff, M.S. High sucrose intake in rats is associated with increased ACE2 and angiotensin-(1-7) levels in the adipose tissue (2010), Regul. Pept., 162, 61-67.
[Han 2010] Han, S.X.; He, G.M.; Wang, T.; Chen, L.; Ning, Y.Y.; Luo, F.; An, J.; Yang, T.; Dong, J.J.; Liao, Z.L.; Xu, D.; Wen, F.Q. Losartan attenuates chronic cigarette smoke exposure-induced pulmonary arterial hypertension in rats: possible involvement of angiotensin-converting enzyme-2 (2010), Toxicol. Appl. Pharmacol., 245, 100-107.
[Cohen-Segev 2014] Cohen-Segev, R.; Francis, B.; Abu-Saleh, N.; Awad, H.; Lazarovich, A.; Kabala, A.; Aronson, D.; Abassi, Z. Cardiac and renal distribution of ACE and ACE-2 in rats with heart failure (2014), Acta Histochem., 116, 1342-1349.
[Lambert 2014] Lambert, D.W.; Lambert, L.A.; Clarke, N.E.; Hooper, N.M.; Porter, K.E.; Turner, A.J. Angiotensin-converting enzyme 2 is subject to post-transcriptional regulation by miR-421 (2014), Clin. Sci., 127, 243-249.
[Lu 2014] Lu, C.L.; Wang, Y.; Yuan, L.; Li, Y.; Li, X.Y. The angiotensin-converting enzyme 2/angiotensin (1-7)/Mas axis protects the function of pancreatic beta cells by improving the function of islet microvascular endothelial cells (2014), Int. J. Mol. Med., 34, 1293-1300.
[Liu 2014] Liu, S.; Liu, J.; Miura, Y.; Tanabe, C.; Maeda, T.; Terayama, Y.; Turner, A.J.; Zou, K.; Komano, H. Conversion of Abeta43 to Abeta40 by the successive action of angiotensin-converting enzyme 2 and angiotensin-converting enzyme (2014), J. Neurosci. Res., 92, 1178-1186.
[Zou 2014] Zou, Z.; Yan, Y.; Shu, Y.; Gao, R.; Sun, Y.; Li, X.; Ju, X.; Liang, Z.; Liu, Q.; Zhao, Y.; Guo, F.; Bai, T.; Han, Z.; Zhu, J.; Zhou, H.; Huang, F.; Li, C.; Lu, H.; Li, N.; Li, D.; Jin, N.; Penninger, J.M.; Jiang, C. Angiotensin-converting enzyme 2 protects from lethal avian influenza A H5N1 infections (2014), Nat. Commun., 5, 3594.
[Feng 2012] Feng, Y.; Hans, C.; McIlwain, E.; Varner, K.J.; Lazartigues, E. Angiotensin-converting enzyme 2 over-expression in the central nervous system reduces angiotensin-II-mediated cardiac hypertrophy (2012), PLoS ONE, 7, e48910.
[Xiao 2014] Xiao, F.; Zimpelmann, J.; Agaybi, S.; Gurley, S.B.; Puente, L.; Burns, K.D. Characterization of angiotensin-converting enzyme 2 ectodomain shedding from mouse proximal tubular cells (2014), PLoS ONE, 9, e85958.
[Yang 2014] Yang, P.; Gu, H.; Zhao, Z.; Wang, W.; Cao, B.; Lai, C.; Yang, X.; Zhang, L.; Duan, Y.; Zhang, S.; Chen, W.; Zhen, W.; Cai, M.; Penninger, J.M.; Jiang, C.; Wang, X. Angiotensin-converting enzyme 2 (ACE2) mediates influenza H7N9 virus-induced acute lung injury (2014), Sci. Rep., 4, 7027.
[Li 2015] Li, Y.; Cao, Y.; Zeng, Z.; Liang, M.; Xue, Y.; Xi, C.; Zhou, M.; Jiang, W. Angiotensin-converting enzyme 2/angiotensin-(1-7)/Mas axis prevents lipopolysaccharide-induced apoptosis of pulmonary microvascular endothelial cells by inhibiting JNK/NF-kappaB pathways (2015), Sci. Rep., 5, 8209.
[Grobe 2013] Grobe, N.; Weir, N.M.; Leiva, O.; Ong, F.S.; Bernstein, K.E.; Schmaier, A.H.; Morris, M.; Elased, K.M. Identification of prolyl carboxypeptidase as an alternative enzyme for processing of renal angiotensin II using mass spectrometry (2013), Am. J. Physiol. Cell Physiol., 304, C945-C953 .
[Meng 2015] Meng, Y.; Li, T.; Zhou, G.; Chen, Y.; Yu, C.; Pang, M.; Li, W.; Li, Y.; Zhang, W.; Li, X. The angiotensin-converting enzyme 2/angiotensin (1-7)/mas axis protects against lung fibroblast migration and lung fibrosis by inhibiting the NOX4-derived ROS-mediated RhoA/Rho kinase pathway (2015), Antioxid. Redox Signal., 22, 241-258 .
[Fan 2015] Fan, J.; Zou, L.; Cui, K.; Woo, K.; Du, H.; Chen, S.; Ling, Z.; Zhang, Q.; Zhang, B.; Lan, X.; Su, L.; Zrenner, B.; Yin, Y. Atrial overexpression of angiotensin-converting enzyme 2 improves the canine rapid atrial pacing-induced structural and electrical remodeling. Fan, ACE2 improves atrial substrate remodeling (2015), Basic Res. Cardiol., 110, 45 .
[Chen 2020] Chen, Y.; Guo, Y.; Pan, Y.; Zhao, Z. Structure analysis of the receptor binding of 2019-nCoV (2020), Biochem. Biophys. Res. Commun., 525, 135-140.
[Pandey 2015] Pandey, A.; Goru, S.K.; Kadakol, A.; Malek, V.; Gaikwad, A.B. Differential regulation of angiotensin converting enzyme 2 and nuclear factor-kappaB by angiotensin II receptor subtypes in type 2 diabetic kidney (2015), Biochimie, 118, 71-81 .
[Wang 2015] Wang, L.; Wang, Y.; Yang, T.; Guo, Y.; Sun, T. Angiotensin-converting enzyme 2 attenuates bleomycin-induced lung fibrosis in mice (2015), Cell. Physiol. Biochem., 36, 697-711 .
[Cao 2019] Cao, X.; Song, L.; Zhang, Y.; Li, Q.; Shi, T.; Yang, F.; Yuan, M.; Xin, Z.; Yang, J. Angiotensin-converting enzyme 2 inhibits endoplasmic reticulum stress-associated pathway to preserve nonalcoholic fatty liver disease (2019), Diabetes Metab. Res. Rev., 35, e3123 .
[Tian 2020] Tian, X.; Li, C.; Huang, A.; Xia, S.; Lu, S.; Shi, Z.; Lu, L.; Jiang, S.; Yang, Z.; Wu, Y.; Ying, T. Potent binding of 2019 novel coronavirus spike protein by a SARS coronavirus-specific human monoclonal antibody (2020), Emerg. Microbes Infect., 9, 382-385 .
[Clayton 2015] Clayton, D.; Hanchapola, I.; Thomas, W.; Widdop, R.; Smith, A.; Perlmutter, P.; Aguilar, M. Structural determinants for binding to angiotensin converting enzyme 2 (ACE2) and angiotensin receptors 1 and 2 (2015), Front. Pharmacol., 6, 005 .
[Wang 2016] Wang, W.; McKinnie, S.; Farhan, M.; Paul, M.; McDonald, T.; McLean, B.; Llorens-Cortes, C.; Hazra, S.; Murray, A.; Vederas, J.; Oudit, G. Angiotensin-converting enzyme 2 metabolizes and partially inactivates pyr-apelin-13 and apelin-17 Physiological effects in the cardiovascular system (2016), Hypertension, 68, 365-377 .
[Sharma 2015] Sharma, J.N.; Al-Shoumer, K.; Matar, K.M.; Madathil, N.V.; Al-Moalem, A. Altered activities of kininase II, an angiotensin converting enzyme, prekallikrein, and nitric oxide in Kuwaiti patients with type 2 diabetes (2015), Int. J. Immunopathol. Pharmacol., 28, 240-246 .
[Xiao 2017] Xiao, F.; Burns, K.D. Measurement of angiotensin converting enzyme 2 activity in biological fluid (ACE2) (2017), Methods Mol. Biol., 1527, 101-115 .
[Sriramula 2017] Sriramula, S.; Pedersen, K.B.; Xia, H.; Lazartigues, E. Determining the enzymatic activity of angiotensin-converting enzyme 2 (ACE2) in brain tissue and cerebrospinal fluid using a quenched fluorescent substrate (2017), Methods Mol. Biol., 1527, 117-126 .
[Qiu 2020] Qiu, Y.; Zhao, Y.B.; Wang, Q.; Li, J.Y.; Zhou, Z.J.; Liao, C.H.; Ge, X.Y. Predicting the angiotensin converting enzyme 2 (ACE2) utilizing capability as the receptor of SARS-CoV-2 (2020), Microbes Infect., 22, 221-225.
[Ramchand 2018] Ramchand, J.; Patel, S.; Srivastava, P.; Farouque, O.; Burrell, L. Elevated plasma angiotensin converting enzyme 2 activity is an independent predictor of major adverse cardiac events in patients with obstructive coronary artery disease (2018), PLoS ONE, 13, e0198144 .
[Cao 2016] Cao, X.; Yang, F.; Shi, T.; Yuan, M.; Xin, Z.; Xie, R.; Li, S.; Li, H.; Yang, J.K. Angiotensin-converting enzyme 2/angiotensin-(1-7)/Mas axis activates Akt signaling to ameliorate hepatic steatosis (2016), Sci. Rep., 6, 21592 .
[Li 2016] Li, Y.; Zeng, Z.; Cao, Y.; Liu, Y.; Ping, F.; Liang, M.; Xue, Y.; Xi, C.; Zhou, M.; Jiang, W. Angiotensin-converting enzyme 2 prevents lipopolysaccharide-induced rat acute lung injury via suppressing the ERK1/2 and NF-kappaB signaling pathways (2016), Sci. Rep., 6, 27911 .
[Low-Gan 2021] Low-Gan, J.; Huang, R.; Kelley, A.; Jenkins, G.W.; McGregor, D.; Smider, V.V. Diversity of ACE2 and its interaction with SARS-CoV-2 receptor binding domain (2021), Biochem. J., 478, 3671-3684 .
[Piplani 2021] Piplani, S.; Singh, P.K.; Winkler, D.A.; Petrovsky, N. In silico comparison of SARS-CoV-2 spike protein-ACE2 binding affinities across species and implications for virus origin (2021), Sci. Rep., 11, 13063 .
[Chen 2022] Chen, P.; Wang, J.; Xu, X.; Li, Y.; Zhu, Y.; Li, X.; Li, M.; Hao, P. Molecular dynamic simulation analysis of SARS-CoV-2 spike mutations and evaluation of ACE2 from pets and wild animals for infection risk (2022), Comput. Biol. Chem., 96, 107613 .
[de Bruin 2022] de Bruin, N.; Schneider, A.K.; Reus, P.; Talmon, S.; Ciesek, S.; Bojkova, D.; Cinatl, J.; Lodhi, I.; Charlesworth, B.; Sinclair, S.; Pennick, G.; Laughey, W.F.; Gribbon, P.; Kannt, A.; Schiffmann, S. Ibuprofen, flurbiprofen, etoricoxib or paracetamol do not influence ACE2 expression and activity in vitro or in mice and do not exacerbate in-vitro SARS-CoV-2 infection (2022), Int. J. Mol. Sci., 23, 1049 .